Organisms with evidence: Nostoc punctiforme PCC 73102, Trichormus variabilis
Source: MetaCyc
The source copy stores no step order; order and directions below are inferred from shared metabolites.

Reaction steps:
1. α-D-sedoheptulopyranose 7-phosphate => (R)-demethyl-4-deoxygadusol + phosphate + H2O (EC 4.2.3.154)
   enzyme: desmethyl-4-deoxygadusol synthase [Nostoc punctiforme], encoded by Nos2 (Npun_R5600); cofactors: NAD+
2. S-adenosyl-L-methionine + (R)-demethyl-4-deoxygadusol => S-adenosyl-L-homocysteine + (R)-4-deoxygadusol + H+ (EC 2.1.1.-)
   enzyme: desmethyl-4-deoxygadusol methyltransferase [Nostoc punctiforme], encoded by Npun_R5599 (B2J6X8)
3. (R)-4-deoxygadusol <=> (S)-4-deoxygadusol (spontaneous)
4. (R)-demethyl-4-deoxygadusol <=> (S)-demethyl-4-deoxygadusol (spontaneous)
   follows step 1
5. S-adenosyl-L-methionine + (S)-demethyl-4-deoxygadusol => S-adenosyl-L-homocysteine + (S)-4-deoxygadusol + H+ (EC 2.1.1.-)
   enzyme: desmethyl-4-deoxygadusol methyltransferase [Nostoc punctiforme], encoded by Npun_R5599 (B2J6X8)
6. (S)-4-deoxygadusol + glycine + ATP => mycosporine glycine + ADP + phosphate + 2 H+ (EC 6.3.4.-)
   enzyme: 4-deoxygadusol glycyltransferase [Trichormus variabilis], encoded by Ava_3856 (Q3M6C5); cofactors: Mg2+
   follows step 3
7. L-serine + ATP + H+ => (L-seryl)adenylate + diphosphate
   enzyme: serine adenylyltransferase, gene not recorded (protein mycosporine glycine seryltransferase)
   enzyme: serine adenylyltransferase [Trichormus variabilis], encoded by Ava_3855
8. mycosporine glycine + (L-seryl)adenylate => shinorine + AMP + 3 H+
   enzyme: mycosporine glycine seryltransferase, gene not recorded
   enzyme: mycosporine glycine seryltransferase [Trichormus variabilis], encoded by Ava_3855
   follows step 6

Genes (4): Nos2, Npun_R5599, Ava_3856, Ava_3855

The pathway described above is: shinorine biosynthesis

Identifier: PWY-7751
Pathway class: Secondary Metabolite Biosynthesis
Expected taxonomic range: Bacteria
